IL36RN: pathway-derived functional interactions
Reactome functional interaction network. Organism: Homo sapiens.

- IL36RN inhibits (-) [inhibition, same complex, same reaction, shared input] IL1RL2.
- IL36RN inhibits (-) [inhibition] IL1RAP, IL36A, IL36B, IL36G.